Reaction: a 1-acyl-2-(5Z,8Z,11Z,14Z)-eicosatetraenoyl-sn-glycero-3-phosphate (MNXM150002) + H2O (WATER) = an 1-acyl-2-arachidonoyl-sn-glycerol (MNXM743720) + phosphate (MNXM9)
Not balanced or not checked.
Compounds:
- a 1-acyl-2-(5Z,8Z,11Z,14Z)-eicosatetraenoyl-sn-glycero-3-phosphate (MNXM150002; chebi:74922), C24H36O8P*, charge -2, SMILES [*]C(=O)OC[C@H](COP(=O)([O-])[O-])OC(=O)CCC/C=C\C/C=C\C/C=C\C/C=C\CCCCC
- H2O (WATER; mnx:WATER), H2O, charge 0, SMILES [H]O[H]
- an 1-acyl-2-arachidonoyl-sn-glycerol (MNXM743720; metacycM:1-Acyl-2-Arachidonoyl-Glycerols), C24H37O5*, charge 0, SMILES [*]C(=O)OC[C@H](CO)OC(=O)CCC/C=C\C/C=C\C/C=C\C/C=C\CCCCC
- phosphate (MNXM9; chebi:43474), HO4P, charge -2, SMILES [H]OP(=O)([O-])[O-]

The same reaction in each source database:
- MetaCyc: a 1-acyl-2-arachidonoyl-sn-glycerol 3-phosphate + H2O => an 1-acyl-2-arachidonoyl-sn-glycerol + phosphate

Names: phosphatidate phosphatase
EC numbers: 3.1.3.4 (phosphatidate phosphatase)
Source identifiers: MetaCyc RXN-20535
MetaNetX MNXR164887
